Galactosides (cpd27138) in ModelSEED biochemistry

formula C6H11O6R, charge 0; SMILES *OC1O[C@H](CO)[C@H](O)[C@H](O)[C@H]1O

Synonyms: a D-galactopyranoside; a D-galactoside

MetaCyc Galactosides

Consumed in:
- 2-O-alpha-D-galactopyranosyl-D-chiro-inositol + Galactosides <=> O-alpha-D-galactopyranosyl-(1->6)-O-alpha-D-galactopyranosyl-(1->2)-1D-chiro-inositol (rxn24922)
- O-alpha-D-galactopyranosyl-(1->6)-O-alpha-D-galactopyranosyl-(1->2)-1D-chiro-inositol + Galactosides <=> fagopyritol B3 (rxn24923)
- O-alpha-D-galactopyranosyl-(1->3)-1D-chiro-inositol + Galactosides <=> O-alpha-D-galactopyranosyl-(1->6)-O-alpha-D-galactopyranosyl-(1->3)-1D-chiro-inositol (rxn24925)
- O-alpha-D-galactopyranosyl-(1->6)-O-alpha-D-galactopyranosyl-(1->3)-1D-chiro-inositol + Galactosides <=> O-alpha-D-galactopyranosyl-(1->6)-O-alpha-D-galactopyranosyl-(1->6)-O-alpha-D-galactopyranosyl-(1->3)-1D-chiro-inositol (rxn24926)
- 2 Cytochromes-C-Oxidized + Galactosides <=> 2 H+ + 2 Cytochromes-C-Reduced (rxn60100)